ATF7: innate immunity interactions
Curated in InnateDB. Organism: Homo sapiens.

- ATF7 physically interacts with RELA (physical interaction). gst pull down, PMID 7692236
- Complex of 10 interactors (physical association). anti tag coimmunoprecipitation, epithelial cell, cervical cancer cell line, PMID 18671972
- Complex of 5 interactors (physical association). anti tag coimmunoprecipitation, epithelial cell, cervical cancer cell line, PMID 18671972
- NFKB1 physically interacts with ATF7 (physical interaction). gst pull down, PMID 7692236